MAPK-signaling pathway with 5 selected genes (Ssk1, Pbs2, Ste11, Hog1, and Ssk2), known to be associated with response to osmotic stress
Transcriptional Responses of Beauveria bassiana Blastospores Cultured Under Varying Glucose Concentrations. Gabriel Moura Mascarin, et al. Front Cell Infect Microbiol. 2021;11:644372. PMC8024584, F8

Schematic illustration of MAPK-signaling pathway with 5 selected genes (Ssk1, Pbs2, Ste11, Hog1, and Ssk2), known to be associated with response to osmotic stress. Green and red boxes indicate the gene is active (log2-FC > 0) in 20% and 10% glucose (log2-FC < 0) treatment, respectively (see also ). The pathway was obtained from the Kyoto Encyclopedia of Genes and Genomes pathway (KEGG) database.

Possible Homo sapiens genes, matched automatically to the figure's text: GPD1, H1-7, SELL, CBL
